Arsenic (part 21 of 41)
Homo sapiens, Comparative Toxicogenomics Database, MeSH D001151

- [sodium arsenite results in increased abundance of Arsenic] which results in increased expression of METTL5 mRNA (PMID 39836092)
- [sodium arsenite results in increased abundance of Arsenic] which results in increased expression of METTL6 mRNA (PMID 39836092)
- [[sodium arsenite results in increased abundance of Arsenic] co-treated with [manganese chloride results in increased abundance of Manganese]] results in increased expression of MFAP3 mRNA (PMID 39836092)
- [sodium arsenite results in increased abundance of Arsenic] which results in decreased expression of MFAP5 mRNA (PMID 39836092)
- [sodium arsenite results in increased abundance of Arsenic] which results in increased expression of MFF mRNA (PMID 39836092)
- [[sodium arsenite results in increased abundance of Arsenic] co-treated with [manganese chloride results in increased abundance of Manganese]] results in decreased expression of MFGE8 mRNA (PMID 39836092)
- [sodium arsenite results in increased abundance of Arsenic] which results in decreased expression of MFGE8 mRNA (PMID 39836092)
- [[sodium arsenite results in increased abundance of Arsenic] co-treated with [manganese chloride results in increased abundance of Manganese]] results in decreased expression of MFHAS1 mRNA (PMID 39836092)
- [sodium arsenite results in increased abundance of Arsenic] which results in decreased expression of MFHAS1 mRNA (PMID 39836092)
- [[sodium arsenite results in increased abundance of Arsenic] co-treated with [manganese chloride results in increased abundance of Manganese]] results in decreased expression of MFSD11 mRNA (PMID 39836092)
- [sodium arsenite results in increased abundance of Arsenic] which results in decreased expression of MFSD11 mRNA (PMID 39836092)
- [[sodium arsenite results in increased abundance of Arsenic] co-treated with [manganese chloride results in increased abundance of Manganese]] results in increased expression of MFSD2A mRNA (PMID 39836092)
- [sodium arsenite results in increased abundance of Arsenic] which results in increased expression of MFSD2A mRNA (PMID 39836092)
- [sodium arsenate results in increased abundance of Arsenic] which results in decreased expression of MFSD6 mRNA (PMID 32525701)
- [[sodium arsenite results in increased abundance of Arsenic] co-treated with [manganese chloride results in increased abundance of Manganese]] results in decreased expression of MFSD6 mRNA (PMID 39836092)
- [sodium arsenite results in increased abundance of Arsenic] which results in decreased expression of MFSD6 mRNA (PMID 39836092)
- [[sodium arsenite results in increased abundance of Arsenic] co-treated with [manganese chloride results in increased abundance of Manganese]] results in decreased expression of MGARP mRNA (PMID 39836092)
- [sodium arsenite results in increased abundance of Arsenic] which results in decreased expression of MGARP mRNA (PMID 39836092)
- [sodium arsenate results in increased abundance of Arsenic] which results in increased expression of MGST1 mRNA (PMID 32525701)
- [[sodium arsenite results in increased abundance of Arsenic] co-treated with [manganese chloride results in increased abundance of Manganese]] results in decreased expression of MIB1 mRNA (PMID 39836092)
- [sodium arsenite results in increased abundance of Arsenic] which results in decreased expression of MIB1 mRNA (PMID 39836092)
- [[sodium arsenite results in increased abundance of Arsenic] co-treated with [manganese chloride results in increased abundance of Manganese]] results in decreased expression of MICAL1 mRNA (PMID 39836092)
- [[sodium arsenite results in increased abundance of Arsenic] co-treated with [manganese chloride results in increased abundance of Manganese]] results in decreased expression of MICAL3 mRNA (PMID 39836092)
- [sodium arsenite results in increased abundance of Arsenic] which results in decreased expression of MICAL3 mRNA (PMID 39836092)
- [sodium arsenite results in increased abundance of Arsenic] which results in decreased expression of MICALL1 mRNA (PMID 39836092)
- [sodium arsenite results in increased abundance of Arsenic] which results in decreased expression of MICALL2 mRNA (PMID 39836092)
- [sodium arsenate results in increased abundance of Arsenic] which results in increased expression of MICB mRNA (PMID 32525701)
- [sodium arsenite results in increased abundance of Arsenic] which results in increased expression of MICB mRNA (PMID 39836092)
- [sodium arsenite results in increased abundance of Arsenic] which results in decreased expression of MICU1 mRNA (PMID 39836092)
- [[sodium arsenite results in increased abundance of Arsenic] co-treated with [manganese chloride results in increased abundance of Manganese]] results in decreased expression of MID1 mRNA (PMID 39836092)
- [sodium arsenite results in increased abundance of Arsenic] which results in decreased expression of MID1 mRNA (PMID 39836092)
- [sodium arsenite results in increased abundance of Arsenic] which results in decreased expression of MID1IP1 mRNA (PMID 39836092)
- [sodium arsenite results in increased abundance of Arsenic] which results in decreased expression of MIDEAS mRNA (PMID 39836092)
- [sodium arsenite results in increased abundance of Arsenic] which results in decreased expression of MIEN1 mRNA (PMID 39836092)
- [sodium arsenite results in increased abundance of Arsenic] which results in decreased expression of MIER1 mRNA (PMID 39836092)
- [sodium arsenite results in increased abundance of Arsenic] which results in increased expression of MIF mRNA (PMID 39836092)
- [sodium arsenite results in increased abundance of Arsenic] which results in decreased expression of MIF4GD mRNA (PMID 39836092)
- [sodium arsenate results in increased abundance of Arsenic] which results in decreased expression of MINDY1 mRNA (PMID 32525701)
- [sodium arsenite results in increased abundance of Arsenic] which results in decreased expression of MINDY3 mRNA (PMID 39836092)
- [[sodium arsenite results in increased abundance of Arsenic] co-treated with [manganese chloride results in increased abundance of Manganese]] results in decreased expression of MINK1 mRNA (PMID 39836092)
- [sodium arsenite results in increased abundance of Arsenic] which results in decreased expression of MINK1 mRNA (PMID 39836092)
- [sodium arsenite results in increased abundance of Arsenic] which results in increased expression of MIPOL1 mRNA (PMID 39836092)
- [sodium arsenite results in increased abundance of Arsenic] which results in increased expression of MIR126 mRNA (PMID 32006662)
- [sodium arsenite results in increased abundance of Arsenic] which results in increased expression of MIR129 mRNA (PMID 34952004)
- MIR143 mRNA inhibits the reaction [Arsenic results in increased expression of MMP2 protein] (PMID 26721309)
- MIR143 mRNA inhibits the reaction [Arsenic results in increased expression of MMP9 protein] (PMID 26721309)
- MIR184 mRNA inhibits the reaction [Arsenic results in increased expression of OSGIN1 protein] (PMID 29248574)
- UCA1 mRNA promotes the reaction [Arsenic results in increased expression of MIR184 mRNA] (PMID 29248574)
- [Coal results in increased abundance of Arsenic] which results in increased expression of MIR191 mRNA (PMID 31775542)
- [Air Pollutants, Occupational results in increased abundance of Arsenic] which results in increased expression of MIR196B mRNA (PMID 27506416)
- [sodium arsenate results in increased abundance of Arsenic] which results in increased expression of MIR21 mRNA (PMID 32525701)
- [sodium arsenate results in increased abundance of Arsenic] which results in increased expression of MIR221 mRNA (PMID 32525701)
- [sodium arsenite results in increased abundance of Arsenic] which results in increased expression of MIR222 mRNA (PMID 32006662)
- [sodium arsenate results in increased abundance of Arsenic] which results in increased expression of MIR22HG mRNA (PMID 32525701)
- MIR425 inhibits the reaction [[sodium arsenite results in increased abundance of Arsenic] which results in increased expression of NLRP3 protein] (PMID 38056122)
- MIR425 inhibits the reaction [[sodium arsenite results in increased abundance of Arsenic] which results in increased expression of RELA protein] (PMID 38056122)
- [sodium arsenite results in increased abundance of Arsenic] which results in decreased expression of MIR425 mRNA (PMID 38056122)
- [sodium arsenite results in increased abundance of Arsenic] which results in increased expression of MIS18A mRNA (PMID 39836092)
- [sodium arsenite results in increased abundance of Arsenic] which results in increased expression of MITD1 mRNA (PMID 39836092)
- [[sodium arsenite results in increased abundance of Arsenic] co-treated with [manganese chloride results in increased abundance of Manganese]] results in decreased expression of MITF mRNA (PMID 39836092)
- [sodium arsenite results in increased abundance of Arsenic] which results in decreased expression of MITF mRNA (PMID 39836092)
- [[sodium arsenite results in increased abundance of Arsenic] co-treated with [manganese chloride results in increased abundance of Manganese]] results in increased expression of MIX23 mRNA (PMID 39836092)
- [sodium arsenite results in increased abundance of Arsenic] which results in increased expression of MIX23 mRNA (PMID 39836092)
- [Arsenic co-treated with Estradiol] results in increased expression of MKI67 mRNA (PMID 33047385)
- [arsenic trichloride results in increased abundance of Arsenic] which results in increased expression of MKI67 protein (PMID 35809665)
- [Copper co-treated with [arsenic trichloride results in increased abundance of Arsenic]] results in increased expression of MKI67 protein (PMID 35809665)
- [[sodium arsenite results in increased abundance of Arsenic] co-treated with [manganese chloride results in increased abundance of Manganese]] results in decreased expression of MKI67 mRNA (PMID 39836092)
- [sodium arsenite results in increased abundance of Arsenic] which results in decreased expression of MKI67 mRNA (PMID 39836092)
- [sodium arsenate results in increased abundance of Arsenic] which results in increased expression of MKNK2 mRNA (PMID 32525701)
- [[sodium arsenite results in increased abundance of Arsenic] co-treated with [manganese chloride results in increased abundance of Manganese]] results in increased expression of MKNK2 mRNA (PMID 39836092)
- [sodium arsenite results in increased abundance of Arsenic] which results in increased expression of MKNK2 mRNA (PMID 39836092)
- [[sodium arsenite results in increased abundance of Arsenic] co-treated with [manganese chloride results in increased abundance of Manganese]] results in decreased expression of MKX mRNA (PMID 39836092)
- [sodium arsenite results in increased abundance of Arsenic] which results in decreased expression of MKX mRNA (PMID 39836092)
- [sodium arsenite results in increased abundance of Arsenic] which results in increased expression of MLF1 mRNA (PMID 39836092)
- [Arsenic results in increased methylation of MLH1 promoter] which results in decreased expression of MLH1 mRNA (PMID 29499398, 29499398)
- [[sodium arsenite results in increased abundance of Arsenic] co-treated with [manganese chloride results in increased abundance of Manganese]] results in increased expression of MLLT1 mRNA (PMID 39836092)
- [sodium arsenite results in increased abundance of Arsenic] which results in increased expression of MLLT1 mRNA (PMID 39836092)
- [[sodium arsenite results in increased abundance of Arsenic] co-treated with [manganese chloride results in increased abundance of Manganese]] results in increased expression of MLLT11 mRNA (PMID 39836092)
- [sodium arsenite results in increased abundance of Arsenic] which results in increased expression of MLLT11 mRNA (PMID 39836092)
- [sodium arsenite results in increased abundance of Arsenic] which results in decreased expression of MLST8 mRNA (PMID 39836092)
- [sodium arsenite results in increased abundance of Arsenic] which results in decreased expression of MLXIP mRNA (PMID 39836092)
- [sodium arsenite results in increased abundance of Arsenic] which results in increased expression of MLXIP mRNA (PMID 39836092)
- [[sodium arsenite results in increased abundance of Arsenic] co-treated with [manganese chloride results in increased abundance of Manganese]] results in decreased expression of MMAB mRNA (PMID 39836092)
- [sodium arsenite results in increased abundance of Arsenic] which results in decreased expression of MMAB mRNA (PMID 39836092)
- [sodium arsenite results in increased abundance of Arsenic] which results in increased expression of MMACHC mRNA (PMID 39836092)
- [sodium arsenate results in increased abundance of Arsenic] which results in increased expression of MME mRNA (PMID 32525701)
- [[sodium arsenite results in increased abundance of Arsenic] co-treated with [manganese chloride results in increased abundance of Manganese]] results in increased expression of MMP1 mRNA (PMID 39836092)
- [sodium arsenite results in increased abundance of Arsenic] which results in increased expression of MMP1 mRNA (PMID 39836092)
- [[sodium arsenite results in increased abundance of Arsenic] co-treated with [manganese chloride results in increased abundance of Manganese]] results in decreased expression of MMP16 mRNA (PMID 39836092)
- [sodium arsenite results in increased abundance of Arsenic] which results in decreased expression of MMP16 mRNA (PMID 39836092)
- [Arsenic co-treated with RET protein alternative form] results in increased secretion of MMP2 protein alternative form (PMID 21195159)
- [Arsenic co-treated with RET protein] results in increased secretion of MMP2 protein alternative form (PMID 21195159)
- Arsenic results in increased expression of and results in increased secretion of MMP2 protein (PMID 26637202)
- [Arsenic results in increased expression of and results in increased secretion of MMP2 protein] which results in increased expression of VCAM1 protein (PMID 26637202)
- Cysteine inhibits the reaction [[Arsenic co-treated with RET protein] results in increased secretion of MMP2 protein alternative form] (PMID 21195159)
- [Silybin co-treated with Arsenic] results in decreased expression of MMP2 (PMID 25868784)
- [sodium arsenite results in increased abundance of Arsenic] which results in increased expression of MMP2 protein (PMID 39818140)
- Decitabine promotes the reaction [Arsenic results in decreased expression of MMP3 protein] (PMID 39617304)
- trichostatin A affects the reaction [Arsenic results in decreased expression of MMP3 protein] (PMID 39617304)
- Arsenic results in increased expression of and results in increased activity of MMP9 protein (PMID 18539681)
- Arsenic results in increased expression of and results in increased secretion of MMP9 protein (PMID 23232971, 26637202)
- [Arsenic results in increased expression of and results in increased secretion of MMP9 protein] which results in decreased abundance of Cholesterol, HDL (PMID 26637202)
- [Arsenic results in increased expression of and results in increased secretion of MMP9 protein] which results in increased expression of VCAM1 protein (PMID 26637202)
- [Dust results in increased abundance of Arsenic] which results in increased secretion of MMP9 protein (PMID 31372863)
- [[sodium arsenite results in increased abundance of Arsenic] which co-treated with 2,2',4,4'-tetrabromodiphenyl ether] results in increased expression of MMP9 mRNA (PMID 39922519)
- [sodium arsenite results in increased abundance of Arsenic] which results in increased expression of MMP9 protein (PMID 39818140)
- [[sodium arsenite results in increased abundance of Arsenic] co-treated with [manganese chloride results in increased abundance of Manganese]] results in decreased expression of MMS19 mRNA (PMID 39836092)
- [sodium arsenite results in increased abundance of Arsenic] which results in decreased expression of MMS19 mRNA (PMID 39836092)
- [[sodium arsenite results in increased abundance of Arsenic] co-treated with [manganese chloride results in increased abundance of Manganese]] results in decreased expression of MN1 mRNA (PMID 39836092)
- [sodium arsenite results in increased abundance of Arsenic] which results in decreased expression of MN1 mRNA (PMID 39836092)
- [sodium arsenite results in increased abundance of Arsenic] which results in decreased expression of MND1 mRNA (PMID 39836092)
- [sodium arsenite results in increased abundance of Arsenic] which results in increased expression of MNT mRNA (PMID 39836092)
- [[sodium arsenite results in increased abundance of Arsenic] co-treated with [manganese chloride results in increased abundance of Manganese]] results in increased expression of MOB2 mRNA (PMID 39836092)
- [sodium arsenite results in increased abundance of Arsenic] which results in increased expression of MOB3A mRNA (PMID 39836092)
- [sodium arsenite results in increased abundance of Arsenic] which results in increased expression of MOCOS mRNA (PMID 39836092)
- [sodium arsenite results in increased abundance of Arsenic] which results in decreased expression of MOGS mRNA (PMID 39836092)
- [[sodium arsenite results in increased abundance of Arsenic] co-treated with [manganese chloride results in increased abundance of Manganese]] results in increased expression of MORC2 mRNA (PMID 39836092)
- [sodium arsenite results in increased abundance of Arsenic] which results in increased expression of MORC2 mRNA (PMID 39836092)
- [[sodium arsenite results in increased abundance of Arsenic] co-treated with [manganese chloride results in increased abundance of Manganese]] results in increased expression of MORC4 mRNA (PMID 39836092)
- [sodium arsenite results in increased abundance of Arsenic] which results in increased expression of MORC4 mRNA (PMID 39836092)
- [[sodium arsenite results in increased abundance of Arsenic] co-treated with [manganese chloride results in increased abundance of Manganese]] results in increased expression of MORF4L2 mRNA (PMID 39836092)
- [[sodium arsenite results in increased abundance of Arsenic] co-treated with [manganese chloride results in increased abundance of Manganese]] results in decreased expression of MORN1 mRNA (PMID 39836092)
- [sodium arsenite results in increased abundance of Arsenic] which results in decreased expression of MORN1 mRNA (PMID 39836092)
- [sodium arsenite results in increased abundance of Arsenic] which results in increased expression of MORN2 mRNA (PMID 39836092)
- [sodium arsenate results in increased abundance of Arsenic] which results in increased expression of MOSMO mRNA (PMID 32525701)
- [sodium arsenite results in increased abundance of Arsenic] which results in increased expression of MOSPD2 mRNA (PMID 39836092)
- [sodium arsenate results in increased abundance of Arsenic] which results in decreased expression of MOXD1 mRNA (PMID 32525701)
- [[sodium arsenite results in increased abundance of Arsenic] co-treated with [manganese chloride results in increased abundance of Manganese]] results in decreased expression of MOXD1 mRNA (PMID 39836092)
- [sodium arsenite results in increased abundance of Arsenic] which results in decreased expression of MOXD1 mRNA (PMID 39836092)
- [[sodium arsenite results in increased abundance of Arsenic] co-treated with [manganese chloride results in increased abundance of Manganese]] results in increased expression of MPC1 mRNA (PMID 39836092)
- [sodium arsenite results in increased abundance of Arsenic] which results in increased expression of MPC1 mRNA (PMID 39836092)
- [sodium arsenite results in increased abundance of Arsenic] which results in increased expression of MPDU1 mRNA (PMID 39836092)
- [[sodium arsenite results in increased abundance of Arsenic] co-treated with [manganese chloride results in increased abundance of Manganese]] results in decreased expression of MPDZ mRNA (PMID 39836092)
- [sodium arsenite results in increased abundance of Arsenic] which results in decreased expression of MPDZ mRNA (PMID 39836092)
- BIX 01294 inhibits the reaction [[sodium arsenite results in increased abundance of Arsenic] which results in decreased expression of MPG mRNA] (PMID 33378118)
- BIX 01294 inhibits the reaction [[sodium arsenite results in increased abundance of Arsenic] which results in decreased expression of MPG protein] (PMID 33378118)
- Ginkgo biloba extract inhibits the reaction [[sodium arsenite results in increased abundance of Arsenic] which results in decreased expression of MPG mRNA] (PMID 33378118)
- Ginkgo biloba extract inhibits the reaction [[sodium arsenite results in increased abundance of Arsenic] which results in decreased expression of MPG protein] (PMID 33378118)
- [sodium arsenite results in increased abundance of Arsenic] which results in decreased expression of MPG mRNA (PMID 33378118)
- [sodium arsenite results in increased abundance of Arsenic] which results in decreased expression of MPG protein (PMID 33378118)
- [sodium arsenite results in increased abundance of Arsenic] which results in increased expression of MPHOSPH10 mRNA (PMID 39836092)
- [[sodium arsenite results in increased abundance of Arsenic] co-treated with [manganese chloride results in increased abundance of Manganese]] results in increased expression of MPHOSPH6 mRNA (PMID 39836092)
- [sodium arsenite results in increased abundance of Arsenic] which results in decreased expression of MPHOSPH8 mRNA (PMID 39836092)
- [[sodium arsenite results in increased abundance of Arsenic] co-treated with [manganese chloride results in increased abundance of Manganese]] results in decreased expression of MPHOSPH9 mRNA (PMID 39836092)
- [sodium arsenite results in increased abundance of Arsenic] which results in decreased expression of MPHOSPH9 mRNA (PMID 39836092)
- [sodium arsenite results in increased abundance of Arsenic] which results in decreased expression of MPI mRNA (PMID 39836092)
- [sodium arsenite results in increased abundance of Arsenic] which results in increased expression of MPLKIP mRNA (PMID 39836092)
- MPO gene polymorphism results in increased susceptibility to Arsenic (PMID 14580687)
- [sodium arsenite results in increased abundance of Arsenic] which results in decreased expression of MPP7 mRNA (PMID 39836092)
- [sodium arsenite results in increased abundance of Arsenic] which results in decreased expression of MPRIP mRNA (PMID 39836092)
- [[sodium arsenite results in increased abundance of Arsenic] co-treated with [manganese chloride results in increased abundance of Manganese]] results in decreased expression of MPV17 mRNA (PMID 39836092)
- [sodium arsenite results in increased abundance of Arsenic] which results in decreased expression of MPV17 mRNA (PMID 39836092)
- [sodium arsenate results in increased abundance of Arsenic] which results in decreased expression of MPZL2 mRNA (PMID 32525701)
- [sodium arsenate results in increased abundance of Arsenic] which results in decreased expression of MRAP2 mRNA (PMID 32525701)
- [[sodium arsenite results in increased abundance of Arsenic] co-treated with [manganese chloride results in increased abundance of Manganese]] results in decreased expression of MRC2 mRNA (PMID 39836092)
- [sodium arsenite results in increased abundance of Arsenic] which results in decreased expression of MRC2 mRNA (PMID 39836092)
- [sodium arsenite results in increased abundance of Arsenic] which results in decreased expression of MRE11 protein (PMID 35513056)
- [sodium arsenite results in increased abundance of Arsenic] which results in increased expression of MRGBP mRNA (PMID 39836092)
- [sodium arsenite results in increased abundance of Arsenic] which results in increased expression of MRGPRF mRNA (PMID 39836092)
- [[sodium arsenite results in increased abundance of Arsenic] co-treated with [manganese chloride results in increased abundance of Manganese]] results in increased expression of MRM3 mRNA (PMID 39836092)
- [[sodium arsenite results in increased abundance of Arsenic] co-treated with [manganese chloride results in increased abundance of Manganese]] results in decreased expression of MRNIP mRNA (PMID 39836092)
- [sodium arsenite results in increased abundance of Arsenic] which results in decreased expression of MRNIP mRNA (PMID 39836092)
- [[sodium arsenite results in increased abundance of Arsenic] co-treated with [manganese chloride results in increased abundance of Manganese]] results in increased expression of MRPL12 mRNA (PMID 39836092)
- [sodium arsenite results in increased abundance of Arsenic] which results in increased expression of MRPL12 mRNA (PMID 39836092)
- [[sodium arsenite results in increased abundance of Arsenic] co-treated with [manganese chloride results in increased abundance of Manganese]] results in increased expression of MRPL15 mRNA (PMID 39836092)
- [sodium arsenite results in increased abundance of Arsenic] which results in increased expression of MRPL15 mRNA (PMID 39836092)
- [[sodium arsenite results in increased abundance of Arsenic] co-treated with [manganese chloride results in increased abundance of Manganese]] results in increased expression of MRPL2 mRNA (PMID 39836092)
- [sodium arsenite results in increased abundance of Arsenic] which results in increased expression of MRPL2 mRNA (PMID 39836092)
- [[sodium arsenite results in increased abundance of Arsenic] co-treated with [manganese chloride results in increased abundance of Manganese]] results in increased expression of MRPL21 mRNA (PMID 39836092)
- [sodium arsenite results in increased abundance of Arsenic] which results in increased expression of MRPL21 mRNA (PMID 39836092)
- [[sodium arsenite results in increased abundance of Arsenic] co-treated with [manganese chloride results in increased abundance of Manganese]] results in increased expression of MRPL23 mRNA (PMID 39836092)
- [sodium arsenite results in increased abundance of Arsenic] which results in decreased expression of MRPL24 mRNA (PMID 39836092)
- [sodium arsenite results in increased abundance of Arsenic] which results in increased expression of MRPL30 mRNA (PMID 39836092)
- [[sodium arsenite results in increased abundance of Arsenic] co-treated with [manganese chloride results in increased abundance of Manganese]] results in increased expression of MRPL32 mRNA (PMID 39836092)
- [sodium arsenite results in increased abundance of Arsenic] which results in increased expression of MRPL35 mRNA (PMID 39836092)
- [sodium arsenite results in increased abundance of Arsenic] which results in increased expression of MRPL38 mRNA (PMID 39836092)
- [[sodium arsenite results in increased abundance of Arsenic] co-treated with [manganese chloride results in increased abundance of Manganese]] results in increased expression of MRPL40 mRNA (PMID 39836092)
- [sodium arsenite results in increased abundance of Arsenic] which results in increased expression of MRPL40 mRNA (PMID 39836092)
- [sodium arsenite results in increased abundance of Arsenic] which results in increased expression of MRPL47 mRNA (PMID 39836092)
- [[sodium arsenite results in increased abundance of Arsenic] co-treated with [manganese chloride results in increased abundance of Manganese]] results in increased expression of MRPS11 mRNA (PMID 39836092)
- [sodium arsenite results in increased abundance of Arsenic] which results in increased expression of MRPS18C mRNA (PMID 39836092)
- [sodium arsenite results in increased abundance of Arsenic] which results in increased expression of MRPS23 mRNA (PMID 39836092)
- [sodium arsenite results in increased abundance of Arsenic] which results in increased expression of MRPS26 mRNA (PMID 39836092)
- [sodium arsenite results in increased abundance of Arsenic] which results in increased expression of MRPS33 mRNA (PMID 39836092)
- [[sodium arsenite results in increased abundance of Arsenic] co-treated with [manganese chloride results in increased abundance of Manganese]] results in increased expression of MRPS35 mRNA (PMID 39836092)
- [sodium arsenite results in increased abundance of Arsenic] which results in increased expression of MRPS35 mRNA (PMID 39836092)
- [[sodium arsenite results in increased abundance of Arsenic] co-treated with [manganese chloride results in increased abundance of Manganese]] results in increased expression of MRPS5 mRNA (PMID 39836092)
- [sodium arsenite results in increased abundance of Arsenic] which results in increased expression of MRPS5 mRNA (PMID 39836092)
- [[sodium arsenite results in increased abundance of Arsenic] co-treated with [manganese chloride results in increased abundance of Manganese]] results in increased expression of MRPS9 mRNA (PMID 39836092)
- [[sodium arsenite results in increased abundance of Arsenic] co-treated with [manganese chloride results in increased abundance of Manganese]] results in increased expression of MRS2 mRNA (PMID 39836092)
- [[sodium arsenite results in increased abundance of Arsenic] co-treated with [manganese chloride results in increased abundance of Manganese]] results in increased expression of MRTO4 mRNA (PMID 39836092)
- [sodium arsenite results in increased abundance of Arsenic] which results in increased expression of MRTO4 mRNA (PMID 39836092)
- [sodium arsenate results in increased abundance of Arsenic] which results in increased expression of MSANTD3 mRNA (PMID 32525701)
- [[sodium arsenite results in increased abundance of Arsenic] co-treated with [manganese chloride results in increased abundance of Manganese]] results in increased expression of MSANTD3 mRNA (PMID 39836092)
- [sodium arsenite results in increased abundance of Arsenic] which results in increased expression of MSANTD3 mRNA (PMID 39836092)
- [sodium arsenite results in increased abundance of Arsenic] which results in increased expression of MSANTD3-TMEFF1 mRNA (PMID 39836092)
- [sodium arsenite results in increased abundance of Arsenic] which results in increased expression of MSANTD4 mRNA (PMID 39836092)
